pyrimidine deoxyribonucleotides de novo biosynthesis
Source: HumanCyc, through Pathway Commons. Organism: Homo sapiens.
The pairs below are inferred automatically from reactions and complexes. Any citations are for those, not for the pair itself.

Relations between its molecules:
DTYMK catalyses a step that precedes the step catalysed by NME1, NME2 [PMID 8024690, 8967971, 9924799, 10585400]; NME2P1 [PMID 8024690]; NME3, NME5, NME6, NME7 [PMID 8024690, 8967971, 10585400]; NME4 [PMID 8024690, 8967971, 9098850, 10585400].
DUT catalyses a step that precedes the step catalysed by TYMS [PMID 2656695, 8631816].
Each of NME1, NME2 catalyses a step that precedes the step catalysed by DUT [PMID 7050910, 8631816, 9070952, 9924799, 12799180].
Each of NME2P1, NME3, NME5, NME6, NME7 catalyses a step that precedes the step catalysed by DUT [PMID 8631816].
NME4 catalyses a step that precedes the step catalysed by DUT [PMID 8631816, 9070952, 9098850, 9099850, 12799180].
NTPCR catalyses a step that precedes the step catalysed by RRM1, RRM2 [PMID 16376858, 17291528]; RRM2B [PMID 17291528].
Each of RRM1, RRM2 catalyses a step that precedes the step catalysed by NME1, NME2 [PMID 9924799, 14729598, 16376858]; NME2P1, NME5, NME7 [PMID 16376858]; NME3, NME6 [PMID 14729598, 16376858]; NME4 [PMID 9098850, 9099850, 16376858].
RRM2B catalyses a step that precedes the step catalysed by NME1, NME2 [PMID 6997299, 7050910, 8483833, 9924799]; NME2P1, NME3, NME5, NME6, NME7; NME4 [PMID 9098850, 9099850].
TYMS catalyses a step that precedes the step catalysed by DTYMK [PMID 2243092, 2656695, 8024690, 14967037].
dUMP(2-) is consumed under control of TYMS [PMID 2243092, 2656695, 11278511, 14967037].
CTP(4-) is consumed under control of NTPCR [PMID 17291528].
Each of CDP(3-), UDP(3-) is consumed under control of RRM1, RRM2 [PMID 14729598, 16376858]; RRM2B.
dTDP(3-) is consumed under control of NME1, NME2 [PMID 1851158, 3026468, 7050910, 8967971, 9488696, 9924799 and 4 more]; NME2P1; NME3, NME5, NME6, NME7 [PMID 8967971, 10585400]; NME4 [PMID 3026468, 8967971, 9098850, 9099850, 9488696, 10585400 and 2 more].
dCDP(3-) is consumed under control of NME1, NME2 [PMID 1851158, 7050910, 9488696, 9924799, 11277919, 12972261 and 1 more]; NME2P1, NME3, NME5, NME6, NME7; NME4 [PMID 9099850, 9488696, 10799505, 18635542].
dUDP(3-) is consumed under control of NME1, NME2 [PMID 1851158, 7050910, 9488696, 9924799, 11277919, 12972261 and 1 more]; NME2P1, NME3, NME5, NME6, NME7; NME4 [PMID 9098850, 9099850, 9488696, 10799505, 18635542].
dUTP(4-) is consumed under control of DUT [PMID 8631816, 8805593].
dTMP(2-) is consumed under control of DTYMK [PMID 8024690].
dUMP(2-) is used to produce dTMP(2-) [PMID 2656695, 11278511].
CTP(4-) is used to produce CDP(3-) [PMID 131802, 193556, 1810251, 1851158, 2987258, 6091737 and 25 more].
CDP(3-) is used to produce dCDP(3-) [PMID 14729598].
UDP(3-) is used to produce dUDP(3-) [PMID 14729598].
dTDP(3-) is used to produce dTTP(4-) [PMID 1320895, 1851158, 3026468, 6097526, 6297538, 7050910 and 9 more].
dCDP(3-) is used to produce dCTP(4-) [PMID 1851158, 9488696, 10799505, 11277919, 12972261, 13211603 and 1 more].
dUDP(3-) is used to produce dUTP(4-) [PMID 1851158, 9488696, 10799505, 11277919, 12972261, 13211603 and 1 more].
dUTP(4-) is used to produce dUMP(2-) [PMID 8631816, 8805593].
dTMP(2-) is used to produce dTDP(3-) [PMID 18469].
DTYMK controls production of dTDP(3-) [PMID 8024690].
DUT controls production of dUMP(2-) [PMID 8631816, 8805593, 9070952, 12799180].
Each of NME1, NME2 controls production of dTTP(4-) [PMID 1851158, 3026468, 7050910, 8967971, 9488696, 9924799 and 4 more]; dCTP(4-), dUTP(4-) [PMID 1851158, 9488696, 9924799, 11277919, 12972261, 13211603].
NME2P1 controls production of dCTP(4-), dTTP(4-), dUTP(4-).
Each of NME3, NME5, NME6, NME7 controls production of dTTP(4-) [PMID 8967971, 10585400]; dCTP(4-), dUTP(4-).
NME4 controls production of dTTP(4-) [PMID 3026468, 8967971, 9098850, 9099850, 9488696, 10585400 and 2 more]; dCTP(4-) [PMID 9099850, 9488696, 10799505, 18635542]; dUTP(4-) [PMID 9098850, 9488696, 10799505, 18635542].
NTPCR controls production of CDP(3-) [PMID 17291528].
Each of RRM1, RRM2 controls production of dCDP(3-), dUDP(3-) [PMID 14729598, 16376858].
RRM2B controls production of dCDP(3-), dUDP(3-).
TYMS controls production of dTMP(2-) [PMID 2656695, 11278511].
Found in complexes with one another: RRM1, RRM2 [PMID 14681455, 18997010, 24600515].
Found in complexes with one another: RRM1, RRM2B [PMID 14681455, 18997010, 24600515].
Found in complexes with one another: NME1, NME2.

Genes (15): DTYMK, DUT, NME1, NME2, NME2P1, NME3, NME4, NME5, NME6, NME7, NTPCR, RRM1, RRM2, RRM2B, TYMS
Small molecules (11): CDP(3-); CTP(4-); UDP(3-); dCDP(3-); dCTP(4-); dTDP(3-); dTMP(2-); dTTP(4-); dUDP(3-); dUMP(2-); dUTP(4-)